MNXR176005: diphthamide synthase

Reaction: S-adenosyl-L-homocysteine (MNXM1102167) + H(+) (MNXM1) + DIPHTINE (MNXM726849) = S-adenosyl-L-methionine (MNXM1363767) + 3-carboxy-3-dimethylammonio-propyl-L-his (MNXM728669)
Mass and charge balanced.
Compounds:
- S-adenosyl-L-homocysteine (MNXM1102167; chebi:57856), C14H20N6O5S, charge 0, SMILES NC1=NC=NC2=C1N=CN2[C@@H]1O[C@H](CSCC[C@H]([NH3+])C(=O)[O-])[C@@H](O)[C@H]1O
- H(+) (MNXM1; mnx:PROTON), H, charge 1, SMILES [H+]
- DIPHTINE (MNXM726849; seedM:cpd26874), C13H21N4O3*2, charge 1, SMILES [*][NH2+][C@@H](CC1=CNC(CC[C@@H](C(=O)[O-])[N+](C)(C)C)=N1)C([*])=O
- S-adenosyl-L-methionine (MNXM1363767; chebi:59789), C15H23N6O5S, charge 1, SMILES C[S+](CC[C@H]([NH3+])C(=O)[O-])C[C@H]1O[C@@H](N2C=NC3=C2N=CN=C3N)[C@H](O)[C@@H]1O
- 3-carboxy-3-dimethylammonio-propyl-L-his (MNXM728669; seedM:cpd22059), C12H19N4O3*2, charge 1, SMILES [*][NH2+][C@@H](CC1=CNC(CC[C@@H](C(=O)[O-])[NH+](C)C)=N1)C([*])=O
EC numbers: 2.1.1.98 (diphthine synthase)

The same reaction in each source database:
- ModelSEED rxn21738 (diphthamide synthase; RXN-11373.c): S-Adenosyl-L-methionine + 3-carboxy-3-dimethylammonio-propyl-L-his = S-Adenosyl-homocysteine + H+ + DIPHTINE
